Organism: Yersinia pestis bv. Antiqua (strain Antiqua)

Member: o-succinylbenzoate synthase, gene menC (YPA_2016), UniProt Q1C6E0, EC 4.2.1.113
  (1R,6R)-6-hydroxy-2-succinyl-cyclohexa-2,4-diene-1-carboxylate = 2-succinylbenzoate + H2O [RHEA:10196]
  Cofactors: a divalent metal cation
  Function: Converts 2-succinyl-6-hydroxy-2,4-cyclohexadiene-1-carboxylate (SHCHC) to 2-succinylbenzoate (OSB).
  Evidence for the pathway: by sequence model
Member: 2-succinyl-5-enolpyruvyl-6-hydroxy-3-cyclohexene-1-carboxylate synthase, gene menD (YPA_2019), UniProt Q1C6D7, EC 2.2.1.9
  isochorismate + 2-oxoglutarate + H(+) = 5-enolpyruvoyl-6-hydroxy-2-succinyl-cyclohex-3-ene-1-carboxylate + CO2 [RHEA:25593]
  Cofactors: Mg(2+), Mn(2+), thiamine diphosphate
  Evidence for the pathway: by sequence model
Member: 2-succinyl-6-hydroxy-2,4-cyclohexadiene-1-carboxylate synthase, gene menH (YPA_2018), UniProt Q1C6D8, EC 4.2.99.20
  5-enolpyruvoyl-6-hydroxy-2-succinyl-cyclohex-3-ene-1-carboxylate = (1R,6R)-6-hydroxy-2-succinyl-cyclohexa-2,4-diene-1-carboxylate + pyruvate [RHEA:25597]
  Evidence for the pathway: by sequence model

Sub-pathway: menaquinol from 1,4-dihydroxy-2-naphthoate
Step 2 of 2: Ubiquinone/menaquinone biosynthesis C-methyltransferase UbiE, gene ubiE (YPA_0243), UniProt Q1CBG0, EC 2.1.1.163, 2.1.1.201
  a 2-demethylmenaquinol + S-adenosyl-L-methionine = a menaquinol + S-adenosyl-L-homocysteine + H(+) [RHEA:42640]
  a 2-methoxy-6-(all-trans-polyprenyl)benzene-1,4-diol + S-adenosyl-L-methionine = a 5-methoxy-2-methyl-3-(all-trans-polyprenyl)benzene-1,4-diol + S-adenosyl-L-homocysteine + H(+) [RHEA:28286]
  Evidence for the pathway: by sequence model

Pathway: menaquinone biosynthesis (quinol/quinone metabolism) in Yersinia pestis bv. Antiqua (strain Antiqua).
